Neurological disorder
Key event 2150, AOP-Wiki

Level of organisation: Individual
Upstream events: Decreased, Neuronal network function in adult brain; Neuronal dysfunction; Decrease of neuronal network function

Part of:
- Neuron defect induced early behavioral change (AOP 471, as key event)
- Increased LCN2/iron complex leading to neurological disorders (AOP 498, as adverse outcome)
- Excessive iron accumulation leading to neurological disorders (AOP 501, as adverse outcome)